Reaction: coenzyme gamma-F420-2 + a secondary alcohol = 1,5-dihydrocoenzyme F420 + Ketone
Mass and charge balanced.
Compounds:
- coenzyme gamma-F420-2 (MNXM1364225; chebi:16848), C29H36N5O18P, charge 0, SMILES C[C@H](OP(=O)(O)OC[C@@H](O)[C@@H](O)[C@@H](O)CN1C2=CC(O)=CC=C2C=C2C(=O)NC(=O)N=C21)C(=O)N[C@@H](CCC(=O)N[C@@H](CCC(=O)O)C(=O)O)C(=O)O
- a secondary alcohol (MNXM728684; chebi:35681), CH2O*2, charge 0, SMILES [*]C([*])O
- 1,5-dihydrocoenzyme F420 (MNXM1370084; chebi:15823), C29H38N5O18P, charge 0, SMILES C[C@H](OP(=O)(O)OC[C@@H](O)[C@@H](O)[C@@H](O)CN1C2=C(C=CC(O)=C2)CC2=C1NC(=O)NC2=O)C(=O)N[C@@H](CCC(=O)N[C@@H](CCC(=O)O)C(=O)O)C(=O)O
- Ketone (MNXM736418; keggC:C01450), CO*2, charge 0, SMILES [*]C([*])=O

The same reaction in each source database:
- KEGG: Secondary alcohol + Coenzyme F420 <=> Ketone + Reduced coenzyme F420

Names: secondary-alcohol:coenzyme F420 oxidoreductase; secondary-alcohol dehydrogenase (coenzyme-F420)
EC numbers: 1.1.98.5 (secondary-alcohol dehydrogenase (coenzyme-F420))
Source identifiers: KEGG R10574
MetaNetX MNXR113901
